Pathway: mitochondrial fatty acid beta-oxidation
Organism: Pongo abelii (Sumatran orangutan) (Pongo pygmaeus abelii)

Class: Lipid metabolism

Member: Short-chain specific acyl-CoA dehydrogenase, mitochondrial, gene ACADS, UniProt Q5RAS0, EC 1.3.8.1
  a short-chain 2,3-saturated fatty acyl-CoA + oxidized [electron-transfer flavoprotein] + H(+) => a short-chain (2E)-enoyl-CoA + reduced [electron-transfer flavoprotein] [RHEA:47196]
  butanoyl-CoA + oxidized [electron-transfer flavoprotein] + H(+) => (2E)-butenoyl-CoA + reduced [electron-transfer flavoprotein] [RHEA:24004]
  pentanoyl-CoA + oxidized [electron-transfer flavoprotein] + H(+) => (2E)-pentenoyl-CoA + reduced [electron-transfer flavoprotein] [RHEA:43456]
  hexanoyl-CoA + oxidized [electron-transfer flavoprotein] + H(+) => (2E)-hexenoyl-CoA + reduced [electron-transfer flavoprotein] [RHEA:43464]
  Cofactors: FAD
  Location: Mitochondrion matrix
  Function: Short-chain specific acyl-CoA dehydrogenase is one of the acyl-CoA dehydrogenases that catalyze the first step of mitochondrial fatty acid beta-oxidation, an aerobic process breaking down fatty acids into acetyl-CoA and allowing the production of energy from fats. The first step of fatty acid beta-oxidation consists in the removal of one hydrogen from C-2 and C-3 of the straight-chain fatty acyl-CoA thioester, resulting in the formation of trans-2-enoyl-CoA. Among the different mitochondrial acyl-CoA dehydrogenases, short-chain specific acyl-CoA dehydrogenase acts specifically on acyl-CoAs with saturated 4 to 6 carbons long primary chains.
  Evidence for the pathway: by similarity
Member: Short/branched chain specific acyl-CoA dehydrogenase, mitochondrial, gene ACADSB, UniProt Q5RF40, EC 1.3.8.1, 1.3.8.5
  a short-chain 2,3-saturated fatty acyl-CoA + oxidized [electron-transfer flavoprotein] + H(+) => a short-chain (2E)-enoyl-CoA + reduced [electron-transfer flavoprotein] [RHEA:47196]
  2-methylbutanoyl-CoA + oxidized [electron-transfer flavoprotein] + H(+) => (2E)-2-methylbut-2-enoyl-CoA + reduced [electron-transfer flavoprotein] [RHEA:43780]
  (2S)-2-methylbutanoyl-CoA + oxidized [electron-transfer flavoprotein] + H(+) => (2E)-2-methylbut-2-enoyl-CoA + reduced [electron-transfer flavoprotein] [RHEA:48256]
  (2R)-2-methylbutanoyl-CoA + oxidized [electron-transfer flavoprotein] + H(+) => ethylacryloyl-CoA + reduced [electron-transfer flavoprotein] [RHEA:65296]
  2-methylpropanoyl-CoA + oxidized [electron-transfer flavoprotein] + H(+) => 2-methylpropenoyl-CoA + reduced [electron-transfer flavoprotein] [RHEA:44180]
  valproyl-CoA + oxidized [electron-transfer flavoprotein] + H(+) => (2E)-2-propylpent-2-enoyl-CoA + reduced [electron-transfer flavoprotein] [RHEA:65344]
  butanoyl-CoA + oxidized [electron-transfer flavoprotein] + H(+) => (2E)-butenoyl-CoA + reduced [electron-transfer flavoprotein] [RHEA:24004]
  hexanoyl-CoA + oxidized [electron-transfer flavoprotein] + H(+) => (2E)-hexenoyl-CoA + reduced [electron-transfer flavoprotein] [RHEA:43464]
  Cofactors: FAD
  Location: Mitochondrion matrix
  Function: Short and branched chain specific acyl-CoA dehydrogenase that catalyzes the proR-proR stereospecific alpha,beta-dehydrogenation of fatty acyl-CoA thioesters using the electron transfer flavoprotein (ETF) as their physiologic electron acceptor, resulting in the formation of trans-2-enoyl-CoA ((2E)-enoyl-CoA). Among the different mitochondrial acyl-CoA dehydrogenases, acts specifically on short and branched chain acyl-CoA derivatives such as (S)-2-methylbutyryl-CoA as well as short straight chain acyl-CoAs such as butyryl-CoA (butanoyl-CoA). Plays an important role in the metabolism of L-isoleucine by catalyzing the dehydrogenation of 2-methylbutyryl-CoA, one of the steps of the L-isoleucine catabolic pathway. Can also act on valproyl-CoA, a metabolite of valproic acid, an antiepileptic drug.
  Evidence for the pathway: by similarity
